MNXR144020: RXN-4721.c

Reaction: UDP + H(+) + trans-zeatin-7-N-glucoside = UDP-alpha-D-glucose + trans-zeatin
Mass and charge balanced.
Compounds:
- UDP (MNXM1102128; chebi:58223), C9H11N2O12P2, charge -3, SMILES O=C1C=CN([C@@H]2O[C@H](COP(=O)([O-])OP(=O)([O-])[O-])[C@@H](O)[C@H]2O)C(=O)N1
- H(+) (MNXM1; mnx:PROTON), H, charge 1, SMILES [H+]
- trans-zeatin-7-N-glucoside (MNXM22132; metacycM:CPD-4612), C16H23N5O6, charge 0, SMILES C/C(=C/CNC1=NC=NC2=C1N([C@H]1O[C@H](CO)[C@@H](O)[C@H](O)[C@H]1O)C=N2)CO
- UDP-alpha-D-glucose (MNXM1364019; chebi:58885), C15H22N2O17P2, charge -2, SMILES O=C1C=CN([C@@H]2O[C@H](COP(=O)([O-])OP(=O)([O-])O[C@H]3O[C@H](CO)[C@@H](O)[C@H](O)[C@H]3O)[C@@H](O)[C@H]2O)C(=O)N1
- trans-zeatin (MNXM1371472; chebi:16522), C10H13N5O, charge 0, SMILES C/C(=C\CNC1=NC=NC2=C1N=CN2)CO
EC numbers: 2.4.1; 2.4.1.-

The same reaction in each source database:
- MetaCyc RXN-4721: UDP-alpha-D-glucose + trans-zeatin => H+ + trans-zeatin-7-N-glucoside + UDP
- ModelSEED rxn23976 (RXN-4721.c): Zeatin + UDP-GLUCOSE = UDP + trans-zeatin-7-N-glucoside
- ModelSEED rxn23977 (RXN-4721.c.metaexp.CPD-12575): UDP-glucose + Zeatin = UDP + trans-zeatin-7-N-glucoside
